Reaction: H(+) [side 1] + ADP [side 1] + Gaudimycin B [side 2] + phosphate [side 1] = ATP [side 1] + Gaudimycin B [side 1] + H2O [side 1]
Mass and charge balanced. Transport between compartments.
Compounds:
- H(+) (MNXM1; mnx:PROTON), H, charge 1, SMILES [H+]
- ADP (MNXM40333; chebi:456216), C10H12N5O10P2, charge -3, SMILES NC1=NC=NC2=C1N=CN2[C@@H]1O[C@H](COP(=O)([O-])OP(=O)([O-])[O-])[C@@H](O)[C@H]1O
- Gaudimycin B (MNXM54784; chebi:219501), C19H16O7, charge 0, SMILES CC1=CC(=O)[C@]2(O)C3=C(C(=O)C4=C(C=CC=C4O)C3=O)[C@H](O)C[C@]2(O)C1
- phosphate (MNXM9; chebi:43474), HO4P, charge -2, SMILES [H]OP(=O)([O-])[O-]
- ATP (MNXM3; chebi:30616), C10H12N5O13P3, charge -4, SMILES NC1=NC=NC2=C1N=CN2[C@@H]1O[C@H](COP(=O)([O-])OP(=O)([O-])OP(=O)([O-])[O-])[C@@H](O)[C@H]1O
- H2O (WATER; mnx:WATER), H2O, charge 0, SMILES [H]O[H]

The same reaction in each source database:
- ModelSEED: H2O [inside] + ATP [inside] + gaudimycin B [inside] = ADP [inside] + Phosphate [inside] + H+ [inside] + gaudimycin B [outside]

Names: xenobiotic-transporting ATPase; 3.6.3.44-RXN.ce.metaexp.CPD-12941_CPD-12941; ATP phosphohydrolase (steroid-exporting); ATP phosphohydrolase (xenobiotic-exporting); MDR protein; P-glycoprotein; PDR protein; multidrug-resistance protein; pleiotropic-drug-resistance protein; steroid-transporting ATPase
EC numbers: 3.6.3.44 (Transferred entry: 7.6.2.2)
Source identifiers: ModelSEED rxn18718
MetaNetX MNXR175021
